Candidate Homo sapiens genes, from OCR of the figure and alias matching: JAK2, VEGFA, CXCL9, CXCL10, CXCL11, GZMB, CXCL13, CD3D

Caption: The dual functionality of necroptosis in CC patients. Necroptosis plays a dichotomous role in the progression of CC. On one hand, necroptosis facilitates the proliferation of CC cells by upregulating the JAK2-STAT3 signaling pathway and augmenting VEGFA expression. Treatment with bevacizumab in CC cells induces necroptosis, and concurrent administration of necroptosis inhibitors synergistically attenuates VEGFA expression. Conversely, necroptosis elicits T cell activation and bolsters anti-tumor immune responses through the activation of the JAK2-STAT3 signaling pathway
Paper: Dual Role of Necroptosis in Cervical Cancer: Promoting Tumor Aggression and Modulating the Immune Microenvironment via the JAK2-STAT3 Pathway. Fangfang Xu, et al. J Cancer. 2024;15(16). PMC11375541, F10
Pathway figure: Dual functionality of necroptosis in CC patients
